Organism: Maricaulis maris (strain MCS10) (Caulobacter maris)

Sub-pathway: pyruvate from D-glyceraldehyde 3-phosphate
Step 2 of 5: Phosphoglycerate kinase, gene pgk (Mmar10_2596), UniProt Q0ALG1, EC 2.7.2.3
  (2R)-3-phosphoglycerate + ATP = (2R)-3-phospho-glyceroyl phosphate + ADP [RHEA:14801]
  Location: Cytoplasm
  Evidence for the pathway: by sequence model
Step 3 of 5: 2,3-bisphosphoglycerate-dependent phosphoglycerate mutase, gene gpmA (Mmar10_2498), UniProt Q0ALQ9, EC 5.4.2.11
  (2R)-2-phosphoglycerate = (2R)-3-phosphoglycerate [RHEA:15901]
  Function: Catalyzes the interconversion of 2-phosphoglycerate and 3-phosphoglycerate.
  Evidence for the pathway: by sequence model
Step 4 of 5: Enolase, gene eno (Mmar10_1413), UniProt Q0APT2, EC 4.2.1.11
  (2R)-2-phosphoglycerate = phosphoenolpyruvate + H2O [RHEA:10164]
  Cofactors: Mg(2+)
  Location: Cytoplasm. Secreted. Cell surface
  Function: Catalyzes the reversible conversion of 2-phosphoglycerate (2-PG) into phosphoenolpyruvate (PEP). It is essential for the degradation of carbohydrates via glycolysis.
  Evidence for the pathway: by sequence model

Pathway: glycolysis (carbohydrate degradation) in Maricaulis maris (strain MCS10) (Caulobacter maris).
